Adrenochrome
Homo sapiens, Comparative Toxicogenomics Database, MeSH D000323

Effects on cell and tissue processes:
- [[manganese chloride results in increased oxidation of Epinephrine] which results in increased chemical synthesis of Adrenochrome] which results in increased negative regulation of cell population proliferation, in Neural Stem Cells, Cell Line, Tumor (PMID 33012730)
- [[manganese chloride results in increased oxidation of Epinephrine] which results in increased chemical synthesis of Adrenochrome] which results in increased negative regulation of DNA-templated transcription, in MCF-7 Cells (PMID 33012730)
